Curated chemical-gene interactions, Comparative Toxicogenomics Database
Organism: Homo sapiens

Interactions in context:
- BAX protein results in increased susceptibility to the compound (PMID 16177561)
- [the compound binds to Platinum Compounds] which results in increased expression of GSTP1 mRNA (PMID 16814760)
- [the compound binds to Platinum] which results in increased expression of GSTP1 mRNA (PMID 16814760)
- the compound results in increased stability of and results in increased activity of TP53 protein (PMID 16177561)

Compound: Acridine Orange (MeSH D000165)
